Regulation of axonogenesis enabled by ap4s1 Drer
GO-CAM causal activity model. Organism: Danio rerio.
Gene products: ap4s1

Activities:
1. activity of ap4s1 [mutant phenotype: PMID 37767851]
   is causally upstream of or within regulation of axonogenesis [mutant phenotype: PMID 37767851]